# Nup62 (nucleoporin 62)

Organism: Rattus norvegicus
Source: PhosphoSitePlus regulatory sites

Modified sites with a known effect (1):
- Y425 phosphorylation: KEQSGTIyLQHADEE | domain Nsp1_C | function: intracellular localization | PMID 25349423

Protein type: Adaptor/scaffold; Nucleoporin
UniProt: P17955
